# decanoic acid
Type: chemical
Organism: Homo sapiens
Identifier: CHEBI:30813

Targets:
- decanoic acid (chemical) up-regulates the activity of GPR84 by chemical activation. PMID 31160049